Reaction: NADH (MNXM10) + geranate (MNXM1370332) + 2 H(+) (MNXM1) = citral (MNXM1368413) + NAD(+) (MNXM8) + H2O (WATER)
Mass and charge balanced.
Compounds:
- NADH (MNXM10; chebi:57945), C21H27N7O14P2, charge -2, SMILES NC(=O)C1=CN([C@@H]2O[C@H](COP(=O)([O-])OP(=O)([O-])OC[C@H]3O[C@@H](N4C=NC5=C4N=CN=C5N)[C@H](O)[C@@H]3O)[C@@H](O)[C@H]2O)C=CC1
- geranate (MNXM1370332; chebi:67260), C10H15O2, charge -1, SMILES CC(C)=CCC/C(C)=C/C(=O)[O-]
- H(+) (MNXM1; mnx:PROTON), H, charge 1, SMILES [H+]
- citral (MNXM1368413; chebi:23316), C10H16O, charge 0, SMILES CC(C)=CCCC(C)=CC=O
- NAD(+) (MNXM8; chebi:57540), C21H26N7O14P2, charge -1, SMILES NC(=O)C1=CC=C[N+]([C@@H]2O[C@H](COP(=O)([O-])OP(=O)([O-])OC[C@H]3O[C@@H](N4C=NC5=C4N=CN=C5N)[C@H](O)[C@@H]3O)[C@@H](O)[C@H]2O)=C1
- H2O (WATER; mnx:WATER), H2O, charge 0, SMILES [H]O[H]

The same reaction in each source database:
- SABIO-RK: NAD+ + H2O + Citral = NADH + H+ + 3,7-Dimethylocta-2,6-dienoic acid

Names: aldehyde dehydrogenase (NAD(+))
EC numbers: 1.2.1.3 (aldehyde dehydrogenase (NAD(+)))
Source identifiers: SABIO-RK 9881
MetaNetX MNXR196116
